MNXR184056: zeaxanthin epoxidase

Reaction: all-trans-zeaxanthin (MNXM1364630) + 4 H(+) (MNXM1) + 4 Reduced-ferredoxins (MNXM681091) + 2 O2 (MNXM735438) = 4 Oxidized-ferredoxins (MNXM588581) + all-trans-violaxanthin (MNXM738452) + 2 H2O (WATER)
Mass and charge balanced.
Compounds:
- all-trans-zeaxanthin (MNXM1364630; chebi:27547), C40H56O2, charge 0, SMILES CC1=C(/C=C/C(C)=C/C=C/C(C)=C/C=C/C=C(C)/C=C/C=C(C)/C=C/C2=C(C)C[C@@H](O)CC2(C)C)C(C)(C)C[C@H](O)C1
- H(+) (MNXM1; mnx:PROTON), H, charge 1, SMILES [H+]
- Reduced-ferredoxins (MNXM681091; seedM:cpd28082), Fe2S2*8, charge 5, SMILES [*][*][Fe+2]1([*][*])S[Fe+3]([*][*])([*][*])S1
- O2 (MNXM735438; chebi:15379), O2, charge 0, SMILES O=O
- Oxidized-ferredoxins (MNXM588581; seedM:cpd27757), Fe2S2*8, charge 6, SMILES [*][*][Fe+3]1([*][*])S[Fe+3]([*][*])([*][*])S1
- all-trans-violaxanthin (MNXM738452; chebi:35288), C40H56O4, charge 0, SMILES CC(/C=C/C=C(C)/C=C/[C@@]12O[C@]1(C)C[C@@H](O)CC2(C)C)=C\C=C\C=C(C)\C=C\C=C(C)\C=C\[C@@]12O[C@]1(C)C[C@@H](O)CC2(C)C
- H2O (WATER; mnx:WATER), H2O, charge 0, SMILES [H]O[H]
EC numbers: 1.14.15.21 (zeaxanthin epoxidase)

The same reaction in each source database:
- ModelSEED rxn41442: 2 O2 + 4 H+ + Zeaxanthin + 4 Reduced-ferredoxins = 2 H2O + Violaxanthin + 4 Oxidized-ferredoxins
